Tmem235 (MGI:MGI:3651706)
GO-CAM causal activity model. Organism: Mus musculus.

Annotated activities:
- Tmem235 has no recorded biological process [GO_REF:0000015]
- Tmem235 has no recorded molecular function [GO_REF:0000015]
Other statements:
- Tmem235 (located in apical plasma membrane) [PMID 21276448]
- Tmem235 (located in cytoplasm) [PMID 21689651]